Pantoate (cpd00408) in ModelSEED biochemistry

formula C6H11O4, charge -1, mass 147.0; SMILES CC(C)(CO)[C@@H](O)C(=O)[O-]; InChIKey OTOIIPJYVQJATP-BYPYZUCNSA-M

Synonyms: (2R)-2,4-dihydroxy-3,3-dimethylbutanoate; (R)-Pantoate; (R)-pantoate; L-pantoate; Pantoic acid; R-Pantoate

KEGG C00522; MetaCyc L-PANTOATE; ChEBI 15980; BiGG pant__R

Formed in:
- H2O + PAN <=> beta-Alanine + Pantoate (rxn01792, EC 3.5.1.22)
- Pantoate [inside] <=> Pantoate [outside] (rxn09728)
Consumed in:
- NAD + Pantoate <=> NADH + H+ + (R)-4-Dehydropantoate (rxn01789, EC 1.1.1.106)
- NADP + Pantoate <=> NADPH + H+ + 2-Dehydropantoate (rxn01790, EC 1.1.1.169)
- ATP + beta-Alanine + Pantoate <=> PPi + AMP + H+ + PAN (rxn01791, EC 6.3.2.1)
- ATP + Pantoate <=> ADP + H+ + (R)-4-Phosphopantoate (rxn16217, EC 2.7.1.169)
- ATP + beta-Alanine + Pantoate <=> ADP + Phosphate + H+ + PAN (rxn41113, EC 6.3.2.44)
- NAD + Pantoate <=> NADH + H+ + 2-Dehydropantoate (rxn55021)